FpvR (fpvR, PA2388)

Organism: Pseudomonas aeruginosa PAO1
Location: Cytoplasmic Membrane
General function: negative regulation of siderophore biosynthetic process
Specific function: sigma factor antagonist activity, sigma factor antagonist activity, sigma factor antagonist activity, sigma factor antagonist activity

Gene Ontology
Function: sigma factor antagonist activity; sigma factor antagonist activity; sigma factor antagonist activity; sigma factor antagonist activity
Process: negative regulation of siderophore biosynthetic process